Pathway figure: Major mechanisms of double-strand break repair
Paper: Chromosome Instability in Fanconi Anemia: From Breaks to Phenotypic Consequences. Benilde García-de-Teresa, et al. Genes (Basel). 2020 Dec;11(12):1528. PMC7767525, Figure 2
Possible Homo sapiens genes, matched automatically to the figure's text: PARP1, CYREN, EXO1, HMCES, FANCI, FANCD2, POLE, RAD51

Caption: Major mechanisms of double-strand break repair. NHEJ, Non-Homologous End Joining. DNA ends are protected by KU70/KU80, which prevents their end-processing. When the ends are incompatible, a segment of up to four nucleotides is detected, Artemis eliminates the remaining incompatible segments and ligation is carried out by LIGIV-XRCC4. This pathway can repair a DSB without chromosome modification; however, during S/G2 and in the presence of several DSBs, it is considered prone to generate chromosomal alterations. HR, Homologous Recombination. This pathway is only available during the S/G2 phases of the cell cycle since it requires a homologous template; HR is the best choice to maintain sequence fidelity because in general it repairs in an error-free manner. A ssDNA 3′ overhang is produced by the action of the MRN-CtIP complex; it is first covered by RPA proteins which are later replaced by RAD51 to form the nucleoprotein strand that will carry out the invasion of the DNA of the sister chromatid in order to use it as a template to restore the continuity of the original nucleotide sequence. MMEJ, Microhomology-Mediated End Joining. PARP1 prevents KU70/KU80 binding to DNA ends and allows the recruitment of MRN-CtIP to initiate end-resection, creating a short 3′ overhang. This overhang is preferentially covered by HMCES which channels the damage to be repaired by MMEJ instead of HR. PARP1-POLQ search for microhomology of 2–20 bp and align the strands. The resulting flaps are eliminated by XPF/FANCQ-FEN1. Alternatively, POLQ can direct DNA synthesis to add nucleotides to make DNA ends compatible; this end processing generates in situ deletions and duplications. In addition, if this pathway is active during S/G2, and several DSBs coincide in time and space, gross chromosomal aberrations are formed because, similar to NHEJ, they do not require long stretches of homology to ligate the DNA ends [,]. * RPA or HMCES (5-hydroxymethylcytosine binding, embryonic stem cell-specific protein) [,].
